Organism: Bacteria and Archaea
Source: COG database 2024

Orthologous groups:
- SpoT: (p)ppGpp synthase/hydrolase, HD superfamily (COG0317)
- GlnK: Nitrogen regulatory protein PII (COG0347)
- Wzb: Protein-tyrosine-phosphatase (COG0394)
- RAD55: RecA-superfamily ATPase, KaiC/GvpD/RAD55 family (COG0467)
- RIO2: RIO-like serine/threonine protein kinase fused to N-terminal HTH domain (COG0478)
- SPS1: Serine/threonine protein kinase, uncludes type III secretion system effector YopO (COG0515)
- CBS: CBS domain (COG0517)
- UspA: Nucleotide-binding universal stress protein,  UspA family (COG0589)
- PTC1: Serine/threonine protein phosphatase PrpC (COG0631)
- ApaH: Diadenosine tetraphosphatase ApaH/serine/threonine protein phosphatase, PP2A family (COG0639)
- BaeS: Signal transduction histidine kinase (COG0642)
- CheA: Chemotaxis protein histidine kinase CheA (COG0643)
- Crp: cAMP-binding domain of CRP or a regulatory subunit of cAMP-dependent protein kinases (COG0664)
- ANKYR: Ankyrin repeat (COG0666)
- OmpR: DNA-binding response regulator, OmpR family, contains REC and winged-helix (wHTH) domain (COG0745)
- CheY: CheY-like REC (receiver) domain, includes chemotaxis protein CheY  and sporulation regulator Spo0F (COG0784)
- CheW: Chemotaxis signal transduction protein CheW (COG0835)
- Tar: Methyl-accepting chemotaxis protein (MCP) (COG0840)
- FrsA: Fermentation-respiration switch esterase FrsA, DUF1100 family (COG1073)
- TypA: Predicted membrane GTPase TypA/BipA involved in stress response (COG1217)
- CheR: Methylase of chemotaxis methyl-accepting proteins (COG1352)
- STAS: Anti-anti-sigma factor (antagonist of anti-sigma factor), STAS domain (COG1366)
- CpdA: 3',5'-cyclic AMP phosphodiesterase CpdA (COG1409)
- CyaB: Adenylate cyclase class IV, CYTH domain (includes archaeal enzymes of unknown function) (COG1437)
- PgpH: Cyclic di-AMP-specific phosphodiesterase PgpH, HD superfamily (COG1480)
- HprK: Serine kinase of the HPr protein, regulates carbohydrate metabolism (COG1493)
- AtaC: c-di-AMP phosphodiesterase AtaC or nucleotide pyrophosphatase, AlkP superfamily (COG1524)
- CsrA: sRNA-binding carbon storage regulator CsrA (COG1551)
- DisA: c-di-AMP synthetase DisA, contains DAC, linker, and DNA-binding domains (COG1623)
- CdaA: c-di-AMP synthetase, contains the diadenylate cyclase (DAC) domain (COG1624)
- HDOD: HD-like signal output (HDOD) domain, no enzymatic activity (COG1639)
- CdaA: c-di-AMP synthetase CdaA, contains 3TM and DAC domains (COG1642)
- RapZ: RNase adaptor protein RapZ for GlmZ sRNA degradation, contains a P-loop ATPase domain (COG1660)
- YajQ: Cyclic di-GMP-binding protein YajQ, UPF0234 family (COG1666)
- YmdB: 2',3'- and 3',5'-cNMP phosphodiesterase YmdB, calcineurin family (COG1692)
- PhoH: Phosphate starvation-inducible protein PhoH, predicted ATPase (COG1702)
- YqeK: Diadenosine tetraphosphatase YqeK or a related HD superfamily phosphohydrolase (COG1713)
- FHA: Forkhead associated (FHA) domain, binds pSer, pThr, pTyr (COG1716)
- RIO1: Serine/threonine-protein kinase RIO1 (COG1718)
- Med: Lipoprotein Med, regulator of KinD/Spo0A, PBP1-ABC superfamily, includes NupN (COG1744)
- YaaT: Cell fate regulator YaaT, PSP1 superfamily (controls sporulation, competence, biofilm development) (COG1774)
- CheC: Phosphoaspartate phosphatase CheC, specific for CheY-P (COG1776)
- PpsR: Regulator of PEP synthase PpsR, kinase-PPPase family (combines ADP:protein kinase and phosphorylase activities) (COG1806)
- LuxS: S-ribosylhomocysteine lyase LuxS, autoinducer biosynthesis (COG1854)
- CheD: Chemotaxis receptor (MCP) glutamine deamidase CheD (COG1871)
- Hfq: sRNA-binding regulator protein Hfq (COG1923)
- PtsH: HPr or related phosphotransfer protein (COG1925)
- PII-like signaling protein (COG1993)
- Predicted regulator of Ras-like GTPase activity, Roadblock/LC7/MglB family (COG2018)
- SixA: Phosphohistidine phosphatase SixA (COG2062)
- Predicted Ser/Thr protein kinase (COG2112)
- AcyC: Adenylate cyclase, class 3 (COG2114)
- RsbW: Anti-sigma regulatory factor (Ser/Thr protein kinase) (COG2172)
- FIDO: Fido, protein-threonine AMPylation domain (COG2184)
- CitB: DNA-binding response regulator, NarL/FixJ family, contains REC and HTH domains (COG2197)
- HPtr: HPt (histidine-containing phosphotransfer) domain (COG2198)
- GGDEF: GGDEF domain, diguanylate cyclase (c-di-GMP synthetase) or its enzymatically inactive variants (COG2199)
- EAL: EAL domain, c-di-GMP-specific phosphodiesterase class I (or its enzymatically inactive variant) (COG2200)
- CheB: Chemotaxis response regulator CheB, contains REC and protein-glutamate methylesterase domains (COG2201)
- PAS: PAS domain (COG2202)
- GAF: GAF domain (COG2203)
- AtoC: DNA-binding transcriptional response regulator, NtrC family, contains REC, AAA-type ATPase, and a Fis-type DNA-binding domains (COG2204)
- KdpD: K+-sensing histidine kinase KdpD (COG2205)
- HDGYP: HD-GYP domain, c-di-GMP phosphodiesterase class II (or its inactivated variant) (COG2206)
- RsbU: Phosphoserine phosphatase RsbU, regulator of sigma subunit (COG2208)
- TerZ: Stress response protein SCP2 (COG2310)
- SrkA: Ser/Thr protein kinase RdoA involved in Cpx stress response, MazF antagonist (COG2334)
- PrsW: Membrane proteinase PrsW, cleaves anti-sigma factor RsiW, M82 family (COG2339)
- Oca4: Protein tyrosine/serine phosphatase Oca4 (COG2365)
- CDC14: Protein-tyrosine phosphatase (COG2453)
- CheF: Archaeal chemotaxis protein CheF (COG2469)
- HemTB: Hemerythrin (COG2703)
- CdaS: c-di-AMP synthetase CdaS, contains YojJ and DAC domains (COG2724)
- DacZ: c-di-AMP synthetase, DacZ/CdaZ superfamily, contains PK_C-type and DAC domains (COG2725)
- PrkA: Predicted Ser/Thr protein kinase (COG2766)
- HAMP: HAMP domain (COG2770)
- PaiB: Predicted FMN-binding regulatory protein PaiB (COG2808)
- Signal-transduction protein containing cAMP-binding, CBS, and nucleotidyltransferase domains (COG2905)
- SirB1: Regulator of sirC expression, contains transglutaminase-like and TPR domains (COG2912)
- YbeD: Putative lipoate-binding regulatory protein, UPF0250 family (COG2921)
- YesM: Sensor histidine kinase YesM (COG2972)
- YfgM: Ancillary subunit YfgM of SecYEG translocon, regulates RcsB-dependent stress response (COG2976)
- RseB: RseB, negative regulator of sigma E activity (COG3026)
- CreA: Periplasmic catabolite regulation protein CreA (function unknown) (COG3045)
- CyaA: Adenylate cyclase, class I (COG3072)
- RseA: RseA, negative regulator of sigma E activity (COG3073)
- RseC: RseC, positive regulator of sigma E activity (COG3086)
- YcjX: Ras-like GTP-binding stress-induced protein YcjX,  DUF463 family (COG3106)
- ProQ: sRNA-binding protein ProQ (COG3109)
- EfgA: Formaldehyde-binding sensor protein EfgA, GlcG/HbpS family (COG3193)
- NnrS: Nitric oxide response protein NnrS (COG3213)
- MtfA: Mlc titration factor MtfA, regulates ptsG expression (COG3228)
- LytS: Sensor histidine kinase, LytS/YehU family (COG3275)
- FIST: NO-sensing heme protein NosP, contains FIST domain (COG3287)
- CitA: Sensor histidine kinase DipB regulating citrate/malate metabolism (COG3290)
- Periplasmic ligand-binding sensor domain (COG3292)
- MHYT: MHYT domain, NO-binding membrane sensor (COG3300)
- CHASE4: Iron-binding extracellular (periplasmic) sensor domain CHASE4 (COG3322)
- Predicted c-di-AMP receptor, contains TrkA_N, RCK_C, and USP domains (COG3400)
- DhaM: Phosphotransferase subunit DhaM of the dihydroxyacetone kinase DhaKLM complex, contains PTS-EIIA, HPr, and PEP-utilizing domains (COG3412)
- YuxH: c-di-GMP phosphodiesterase YuxH/PdeH, contains EAL and HDOD domains (COG3434)
- RpfG: Response regulator c-di-GMP phosphodiesterase, RpfG family, contains REC and HD-GYP domains (COG3437)
- MASE1: Integral membrane sensor domain MASE1 (COG3447)
- CHASE: Extracellular (periplasmic) sensor domain CHASE (specificity unknown) (COG3452)
- TspO: Tryptophan-rich sensory protein TspO/CrtK (mitochondrial benzodiazepine receptor homolog) (COG3476)
- SdrC: Predicted secreted protein YlbL, contains PDZ domain (COG3480)
- HipA: Serine/threonine protein kinase HipA, toxin component of the HipAB toxin-antitoxin module (COG3550)
- ACT-3: ACT domain, ACT-3 family (COG3602)
- ACT-7: ACT domain, ACT-7 family (COG3603)
- PtsP: Signal transduction protein containing GAF and PtsI domains (COG3605)
- CHASE1: Extracytoplasmic sensor domain CHASE1 (specificity unknown) (COG3614)
- PfoR: Membrane regulatory protein PfoR, PTS_EIIC_2 domain (does not regulate perfringolysin expression) (COG3641)
- YlbF: Cell fate regulator YlbF, YheA/YmcA/DUF963 family (controls sporulation, competence, biofilm development) (COG3679)
- PleD: Two-component response regulator, PleD family, consists of two REC domains and a diguanylate cyclase (GGDEF) domain (COG3706)
- AmiR: Two-component response regulator, AmiR/NasT family, consists of REC and RNA-binding antiterminator (ANTAR) domains (COG3707)
- ChrR: Anti-sigma factor ChrR, cupin superfamily (COG3806)
- ACT: ACT domain, binds amino acids and other small ligands (COG3830)
- PykA2: Phosphohistidine swiveling domain of PEP-utilizing enzymes (COG3848)
- NarQ: Signal transduction histidine kinase NarQ, nitrate/nitrite-specific (COG3850)
- UhpB: Signal transduction histidine kinase UhpB, glucose-6-phosphate specific (COG3851)
- NtrB: Signal transduction histidine kinase NtrB, nitrogen specific (COG3852)
- DarA: Cyclic di-AMP receptor DarA/PstA (COG3870)
- GdpP: Cyclic di-AMP phosphodiesterase GdpP, contains GGDEF-like and DHH domains (COG3887)
- TagF: Type VI secretion system regulator TagF/ImpM/SciT (COG3913)
- PruR: Pterin-binding regulatory protein (COG3915)
- LasI: N-acyl-homoserine lactone synthase LasI (autoinducer biosynthesis) (COG3916)
- Two-component sensor histidine kinase, HisKA and HATPase domains (COG3920)
- SAPR: Two-component response regulator, SAPR family, consists of REC, wHTH and BTAD domains (COG3947)
- REC_LytT: Stand-alone REC domain, LytT-type (COG3984)
- LytTR: Transcriptional regulator, contains DNA-binding LytTR domain (COG3989)
- ComFB: c-di-GMP/c-di-AMP-binding protein ComFB (COG4179)
- ComFB2: c-di-GMP/c-di-AMP-binding protein ComFB, cyanobacterial family (COG4180)
- Signal transduction histidine kinase regulating C4-dicarboxylate transport system (COG4191)
- Signal transduction histidine kinase regulating phosphoglycerate transport system (COG4192)
- MecR1: Signal transducer regulating beta-lactamase production, contains metallopeptidase domain (COG4219)
- DICT: DICT sensory domain found in diguanylate cyclases and two-component systems (COG4250)
- Bacteriophytochrome (light-regulated signal transduction histidine kinase) (COG4251)
- CHASE2: Extracytoplasmic sensor domain CHASE2 (specificity unknown) (COG4252)
- YybH: SnoaL-fold ligand-binding domain (COG4319)
- FIST: Small ligand-binding sensory domain FIST (COG4398)
- YwqE: Tyrosine-protein phosphatase YwqE (COG4464)
- YmcA: Cell fate regulator YmcA, YheA/YmcA/DUF963 family (controls sporulation, competence, biofilm development) (COG4550)
- Signal transduction histidine kinase (COG4564)
- FixJ: DNA-binding response regulator, FixJ family, consists of REC and HTH domains (COG4566)
- DNA-binding response regulator, ActR/RegA family, consists of REC and Fis-type HTH domains (COG4567)
- AceK: Isocitrate dehydrogenase kinase/phosphatase (COG4579)
- ComP: Signal transduction histidine kinase ComP (COG4585)
- YesN: Two-component response regulator, YesN/AraC family, consists of REC and AraC-type DNA-binding domains (COG4753)
- LiaF: Membrane protein LiaF, inhibitor of the LiaRS two-component envelope stress sensory system (COG4758)
- Roadblock/LC7 domain (COG4831)
- CcdC: Regulator of biofilm dispersion, motility, and sporulation CcdC (COG4846)
- YycI: YycI protein, regulator of the WalKR two-component signal transduction system (COG4853)
- YbbR: Cyclic di-AMP synthase regulator CdaR, YbbR domain (COG4856)
- YycH: YycH protein, regulator of the WalKR two-component signal transduction system (COG4863)
- PocR: Ligand-binding sensor domain (COG4936)
- YjcC: Redox-sensing c-di-GMP phosphodiesterase, contains CSS-motif and EAL domains (COG4943)
- BltR2: GyrI-like small molecule binding domain (COG4978)
- BarA5: Uncharacterized domain of signal transduction histidine kinase BarA (COG4999)
- NtrY: Signal transduction histidine kinase NtrY involved in nitrogen fixation and metabolism regulation (COG5000)
- Cyclic di-GMP metabolism protein, combines GGDEF and EAL domains with a 6TM membrane domain (COG5001)
- WalK: Sensor histidine kinase WalK (COG5002)
- IbaG: Acid stress protein IbaG/YrbA, BolA-like family (COG5007)
- KapD: 3'-5' exonuclease KapD, inhibitor of KinA-controlled sporulation (COG5018)
- RcbB: TPR-controlled diguanylate cyclase, combines TPR and GGDEF domains (COG5019)
- FRQ1: Ca2+-binding protein, EF-hand superfamily (COG5126)
- PDE1: cAMP phosphodiesterase (COG5212)
- CHASE3: Extracytoplasmic sensor domain CHASE3 (specificity unknown) (COG5278)
- RskA: Anti-sigma-K factor RskA (COG5343)
- HPt: Histidine phosphotransfer protein ChpT, HPt domain (COG5385)
- PAS5: PAS/LOV-type domain, PAS_5 family (COG5388)
- YbjN: Global stress regulator YbjN, DUF2299 family (COG5440)
- YopH: Type III secretion system effector, protein-tyrosine-phosphatase YopH (COG5599)
- TolBN: TolB amino-terminal domain (function unknown) (COG5616)
- NACHT: Predicted NTPase, NACHT family domain (COG5635)
- YlaD: Anti-sigma-YlaC factor YlaD, contains Zn-finger domain (COG5660)
- Ycf53: Chlorophyll biosynthesis regulator GUN4/Ycf53 domain (COG5750)
- A-ycf53: Photosynthetic regulator, contains GUN4/Ycf53 domain and N-terminal all-alpha domain (COG5751)
- K-ycf53: Signaling protein combining a Ser/Thr protein kinase domain and the GUN4/Ycf53 porphyrin-binding domain (COG5752)
- PatR: Heterocyst patterning and differentiation ncRNA-binding protein PatR (COG5793)
- Spo0Ba: Spo0B-type alpha-helical domain (COG5927)
- KinAlike: KinA-related sensor histidine kinase (COG5975)
- KinBlike: KinB-related sensor histidine kinase (COG5976)
- KinClike: KinC-related sensor histidine kinase (COG5977)
- KinDlike: KinD-related sensor histidine kinase (COG5978)
- KinElike: KinE-related sensor histidine kinase (COG5979)
- PorX: Response regulator PorX of type IX secretion system, combines REC with PglZ phosphodiesterase domain (COG6076)
- HalX: Halobacterial response regulator, contains REC and HalX domains (COG6094)
- HalOD1: HalOD1 domain (halobacterial output domain 1) (COG6097)

Functional category: Signal transduction mechanisms
